RHEA:60160: vincristine(in) + ATP + H2O = vincristine(out) + ADP + phosphate + H(+)

Left side:
- vincristine [vincristine(2+)] (inside): CHEBI:143658; formula C46H58N4O10, charge 2; SMILES CC[C@]1(O)C[C@H]2C[N@H+](CCc3c([nH]c4ccccc34)[C@@](C(=O)OC)(c3cc4c(cc3OC)N(C=O)[C@H]3[C@@](O)(C(=O)OC)[C@H](OC(C)=O)[C@]5(CC)C=CC[NH+]6CC[C@]43[C@@H]65)C2)C1
- ATP [ATP(4−)]: CHEBI:30616; formula C10H12N5O13P3, charge -4; SMILES Nc1ncnc2c1ncn2[C@@H]1O[C@H](COP(=O)([O-])OP(=O)([O-])OP(=O)([O-])[O-])[C@@H](O)[C@H]1O
- H2O [water]: CHEBI:15377; formula H2O, charge 0; SMILES O
Right side:
- vincristine [vincristine(2+)] (outside): CHEBI:143658; formula C46H58N4O10, charge 2; SMILES CC[C@]1(O)C[C@H]2C[N@H+](CCc3c([nH]c4ccccc34)[C@@](C(=O)OC)(c3cc4c(cc3OC)N(C=O)[C@H]3[C@@](O)(C(=O)OC)[C@H](OC(C)=O)[C@]5(CC)C=CC[NH+]6CC[C@]43[C@@H]65)C2)C1
- ADP [ADP(3−)]: CHEBI:456216; formula C10H12N5O10P2, charge -3; SMILES Nc1ncnc2c1ncn2[C@@H]1O[C@H](COP(=O)([O-])OP(=O)([O-])[O-])[C@@H](O)[C@H]1O
- phosphate [hydrogenphosphate]: CHEBI:43474; formula HO4P, charge -2; SMILES O=P([O-])([O-])O
- H(+) [hydron]: CHEBI:15378; formula H, charge 1; SMILES [H+]
Reaction SMILES (left to right): [H][C@@]12N(C=O)C3=C(C=C([C@@]4(C(=O)OC)C[C@@H]5C[N@H+](CC/C6=C\4NC4=CC=CC=C46)C[C@](O)(CC)C5)C(OC)=C3)[C@@]13CC[NH+]1CC=C[C@@](CC)([C@@H](OC(C)=O)[C@]2(O)C(=O)OC)[C@]13[H].NC1=NC=NC2=C1N=CN2[C@@H]1O[C@H](COP(=O)([O-])OP(=O)([O-])OP(=O)([O-])[O-])[C@@H](O)[C@H]1O.[H]O[H]>>[H][C@@]12N(C=O)C3=C(C=C([C@@]4(C(=O)OC)C[C@@H]5C[N@H+](CC/C6=C\4NC4=CC=CC=C46)C[C@](O)(CC)C5)C(OC)=C3)[C@@]13CC[NH+]1CC=C[C@@](CC)([C@@H](OC(C)=O)[C@]2(O)C(=O)OC)[C@]13[H].NC1=NC=NC2=C1N=CN2[C@@H]1O[C@H](COP(=O)([O-])OP(=O)([O-])[O-])[C@@H](O)[C@H]1O.O=P([O-])([O-])O.[H+]
Status: approved, transport across a membrane, chemically balanced.

Enzymes curated in Swiss-Prot (6 proteins, 6 organisms):
- Homo sapiens (Human): ABCC1, ATP-binding cassette sub-family C member 1 (P33527; physiological direction left-to-right; experimental; PMID:9281595)
- Bos taurus (Bovine): ABCC1, ATP-binding cassette sub-family C member 1 (Q8HXQ5; physiological direction left-to-right; by similarity)
- Canis lupus familiaris (Dog) (Canis familiaris): ABCC1, ATP-binding cassette sub-family C member 1 (Q6UR05; physiological direction left-to-right; by similarity)
- Macaca fascicularis (Crab-eating macaque) (Cynomolgus monkey): ABCC1, ATP-binding cassette sub-family C member 1 (Q864R9; physiological direction left-to-right; by similarity)
- Mus musculus (Mouse): Abcc1, ATP-binding cassette sub-family C member 1 (O35379; physiological direction left-to-right; by similarity)
- Rattus norvegicus (Rat): Abcc1, ATP-binding cassette sub-family C member 1 (Q8CG09; physiological direction left-to-right; by similarity)

Literature: PMID:9281595
